A glycan

Properties:
- Mass: 1703.5 (PP-Dol)
- Composition: (GlcNAc)2 (Man)8 (PP-Dol)1

Pathways:
- N-Glycan biosynthesis (map00510)
- Metabolic pathways (map01100)

Modules:
- N-glycan precursor biosynthesis (M00055)

This glycan is (GlcNAc)2 (Man)8 (PP-Dol)1.
KEGG glycan G10597

Cross-references:
- CCSD
- GlyTouCan: G48148JS
- JCGGDB: JCGG-STR000134
